4-Hydroxymandelate (cpd08362) in ModelSEED biochemistry

formula C8H7O4, charge -1, mass 167.0; SMILES O=C([O-])C(O)c1ccc(O)cc1; InChIKey YHXHKYRQLYQUIH-UHFFFAOYSA-M

Synonyms: 4-Hydroxymandelic acid; hydroxy(4-hydroxyphenyl)acetate

KEGG C11527; MetaCyc 4-HYDROXYMANDELATE; ChEBI 32804

Formed in:
- O2 + p-hydroxyphenylpyruvate => CO2 + 4-Hydroxymandelate (rxn04029, EC 1.13.11.46)
Consumed in:
- H+ + 4-Hydroxymandelate => CO2 + 4-Hydroxy-benzylalcohol (rxn55285)